PKD1: innate immunity interactions
Curated in InnateDB. Organism: Homo sapiens.

PKD1 interacts with MAP3K1 (physical association; PKD1 dna). chromatin immunoprecipitation assay, epithelial cell, embryonic kidney cell line, PMID 20923779
PKD1 interacts with TP53 (physical association; PKD1 dna). chromatin immunoprecipitation assay, epithelial cell, embryonic kidney cell line, PMID 20923779
PKD1 physically interacts with CTNNB1 (physical interaction). cosedimentation through density gradient, collecting duct, PMID 11113628; coimmunoprecipitation, collecting duct, PMID 11113628
PKD1 physically interacts with PTK2 (physical interaction). cosedimentation through density gradient, collecting duct, PMID 11113628